MNXR198305: trans,trans-farnesyl-diphosphate:isopentenyl-diphosphate farnesyltranstransferase

Reaction: diphosphate (MNXM11) + (2E,6E,10E)-geranylgeranyl diphosphate (MNXM728266) = (2E,6E)-farnesyl diphosphate (MNXM1363833) + isopentenyl diphosphate (MNXM83)
Mass and charge balanced.
EC numbers: 2.5.1.29 (geranylgeranyl diphosphate synthase)

The same reaction in each source database:
- KEGG R02061 (trans,trans-farnesyl-diphosphate:isopentenyl-diphosphate farnesyltranstransferase): trans,trans-Farnesyl diphosphate + Isopentenyl diphosphate <=> Diphosphate + Geranylgeranyl diphosphate
- MetaCyc FARNESYLTRANSTRANSFERASE-RXN: (2E,6E)-farnesyl diphosphate + 3-methylbut-3-en-1-yl diphosphate => geranylgeranyl diphosphate + diphosphate
- Rhea 17653: isopentenyl diphosphate + (2E,6E)-farnesyl diphosphate = (2E,6E,10E)-geranylgeranyl diphosphate + diphosphate
- ModelSEED rxn01486 (trans,trans-Farnesyl-diphosphate:isopentenyl-diphosphate farnesyltranstransferase; (2E,6E)-farnesyl-diphosphate:isopentenyl-diphosphate farnesyltranstransferase; R02061; farnesyltransferase; farnesyltranstransferase; farnesyltranstransferase (obsolete); geranylgeranyl diphosphate synthase; geranylgeranyl pyrophosphate synthase; geranylgeranyl pyrophosphate synthetase; geranylgeranyl-PP synthetase; geranylgeranyl-diphosphate synthase; trans,trans-Farnesyl-diphosphate:isopentenyl-diphosphate; trans,trans-farnesyl-diphosphate:isopentenyl-diphosphate farnesyltranstransferase): Isopentenyldiphosphate + Farnesyldiphosphate = PPi + H+ + Geranylgeranyl diphosphate
- ModelSEED rxn19689 (geranylgeranyl pyrophosphate synthetase; (2E,6E)-farnesyl-diphosphate:isopentenyl-diphosphate farnesyltranstransferase; FARNESYLTRANSTRANSFERASE-RXN.d; farnesyltransferase; farnesyltranstransferase; farnesyltranstransferase (obsolete); geranylgeranyl diphosphate synthase; geranylgeranyl pyrophosphate synthase; geranylgeranyl-PP synthetase; geranylgeranyl-diphosphate synthase; trans,trans-Farnesyl-diphosphate:isopentenyl-diphosphate; trans,trans-Farnesyl-diphosphate:isopentenyl-diphosphate farnesyltranstransferase; trans,trans-farnesyl-diphosphate:isopentenyl-diphosphate farnesyltranstransferase): Isopentenyldiphosphate + Farnesyldiphosphate = PPi + H+ + Geranylgeranyl diphosphate
- ModelSEED rxn19690 (geranylgeranyl pyrophosphate synthetase; (2E,6E)-farnesyl-diphosphate:isopentenyl-diphosphate farnesyltranstransferase; FARNESYLTRANSTRANSFERASE-RXN.m; farnesyltransferase; farnesyltranstransferase; farnesyltranstransferase (obsolete); geranylgeranyl diphosphate synthase; geranylgeranyl pyrophosphate synthase; geranylgeranyl-PP synthetase; geranylgeranyl-diphosphate synthase; trans,trans-Farnesyl-diphosphate:isopentenyl-diphosphate; trans,trans-Farnesyl-diphosphate:isopentenyl-diphosphate farnesyltranstransferase; trans,trans-farnesyl-diphosphate:isopentenyl-diphosphate farnesyltranstransferase): Isopentenyldiphosphate + Farnesyldiphosphate = PPi + H+ + Geranylgeranyl diphosphate
- ModelSEED rxn19691 (geranylgeranyl pyrophosphate synthetase; (2E,6E)-farnesyl-diphosphate:isopentenyl-diphosphate farnesyltranstransferase; FARNESYLTRANSTRANSFERASE-RXN.r; farnesyltransferase; farnesyltranstransferase; farnesyltranstransferase (obsolete); geranylgeranyl diphosphate synthase; geranylgeranyl pyrophosphate synthase; geranylgeranyl-PP synthetase; geranylgeranyl-diphosphate synthase; trans,trans-Farnesyl-diphosphate:isopentenyl-diphosphate; trans,trans-Farnesyl-diphosphate:isopentenyl-diphosphate farnesyltranstransferase; trans,trans-farnesyl-diphosphate:isopentenyl-diphosphate farnesyltranstransferase): Isopentenyldiphosphate + Farnesyldiphosphate = PPi + H+ + Geranylgeranyl diphosphate
- ModelSEED rxn38099 (trans,trans-farnesyl-diphosphate:isopentenyl-diphosphate farnesyltranstransferase; (2E,6E)-farnesyl-diphosphate:isopentenyl-diphosphate farnesyltranstransferase; FARNESYLTRANSTRANSFERASE-RXN.n; farnesyltransferase; farnesyltranstransferase; farnesyltranstransferase (obsolete); geranylgeranyl diphosphate synthase; geranylgeranyl pyrophosphate synthase; geranylgeranyl pyrophosphate synthetase; geranylgeranyl-PP synthetase; geranylgeranyl-diphosphate synthase; trans,trans-Farnesyl-diphosphate:isopentenyl-diphosphate; trans,trans-Farnesyl-diphosphate:isopentenyl-diphosphate farnesyltranstransferase): Isopentenyldiphosphate + Farnesyldiphosphate = PPi + H+ + Geranylgeranyl diphosphate
- VMH FRTT: Isopentenyl diphosphate + Farnesyl diphosphate => Diphosphate + 2-trans,6-trans,10-trans-geranylgeranyl diphosphate(3-)
